A KEGG ortholog group

Functional classification
KEGG Orthology (KO) > Brite Hierarchies > Protein families: genetic information processing > Chromosome and associated proteins
Chromosome and associated proteins > Eukaryotic type > Centrosome formation proteins > Other centrosome associated proteins

This ortholog is M-phase phosphoprotein 9.
KEGG ortholog K16775
Symbol: MPHOSPH9, MPP9

Genes in model organisms
Homo sapiens (human): MPHOSPH9
Mus musculus (house mouse): Mphosph9
Rattus norvegicus (rat): Mphosph9

References
Matsumoto-Taniura N et al. Identification of novel M phase phosphoproteins by expression cloning. Mol Biol Cell 7:1455-69 (1996) PMID:8885239
